Organism: Saccharomyces cerevisiae S288C
Source: Gene Ontology annotations (SGD)

Activated targets (1):
- DBR1 (S000001632), RNA lariat debranching enzyme: target of enzyme activator activity, direct assay, PMID 24919400; target of RNA lariat debranching enzyme activator activity, direct assay, PMID 24919400

Protein: DRN1
Regulator gene: S000003325, Drn1p
